RNF12 protein (gene RNF12, UniProt A5PKC6, BMDBP02463)

Organism: Bos taurus
Type: enzyme
General function: Involved in protein binding

Associated metabolites
Zinc